Regulator: HOXD13
Type: protein
Organism: Homo sapiens
Identifier: P35453
Protein name: Homeobox protein Hox-D13

Targets:
- HOXD13 up-regulates the activity of MEIS1 by binding. PMID 9343407
- HOXD13 increases the expression of EPHA7 by transcriptional regulation (indirect). PMID 16314414